yfhP regulon
Bacillus subtilis 168, SubtiWiki

unknown

Regulator gene: putative membrane hydrolase
Function: unknown
Locus: BSU_08620

Repressed targets (3):
Operon fabL-sspE
  - fabL (BSU_08650), enoyl-acyl carrier protein reductase
  - sspE (BSU_08660), small acid-soluble spore protein (major gamma-type SASP)
Operon mutY-fabL-sspE
  - mutY (BSU_08630), A/G-specific adenine glycosylase
